Reaction: L-Carnitine + Decanoyl-CoA <-> Coenzyme A + O-Decanoyl-L-carnitine (SABIO-RK)

Homo sapiens: carnitine O-acetyltransferase (EC 2.3.1.7).
  - Decanoyl-CoA + L-Carnitine => O-Decanoyl-L-carnitine + Coenzyme A; rate law Michaelis-Menten; pH 8, 37 °C; Vmax 0.00026 mol s^-1 g^-1, concentration(Decanoyl-CoA) 1e-05 to 0.0002 M, concentration(L-Carnitine) 0.001 M, Km(Decanoyl-CoA) 6.4e-05 M
  - Decanoyl-CoA + L-Carnitine => Coenzyme A + O-Decanoyl-L-carnitine; rate law Michaelis-Menten; pH 8, 37 °C; Km(L-Carnitine) 0.00058 M, concentration(Decanoyl-CoA) 0.0001 M, Vmax 0.00026 mol s^-1 g^-1, concentration(L-Carnitine) 0.0001 to 0.002 M
Rattus norvegicus: carnitine O-acetyltransferase (EC 2.3.1.7), Crat (Q704S8). Source: Redesign of carnitine acetyltransferase specificity by protein engineering (PMID 15155769).
  - Decanoyl-CoA + L-Carnitine => O-Decanoyl-L-carnitine + Coenzyme A; tissue testis; Vmax 2.55e-06 mol s^-1 g^-1, concentration(L-Carnitine) 0 to 0.0015 M, Km(L-Carnitine) 2.69e-05 M, Vmax 4.283e-06 ± 6.933e-07 mol s^-1 g^-1, Vmax/Km(L-Carnitine) 0.095 l g^-1 s^-1, concentration(Decanoyl-CoA) 0 to 0.0001 M, Vmax/Km(Decanoyl-CoA) 0.4 l g^-1 s^-1, Km(Decanoyl-CoA) 1.08e-05 M